Pathway figure: Biosynthetic pathway of terpenoid glycosides
Paper: Enzymatic Glycosylation of Ganoderma Terpenoid via Bacterial Glycosyltransferases and Glycoside Hydrolases. Te-Sheng Chang, et al. Biomolecules. 2025 May;15(5). PMC12109177, F2
Text mining of the figure suggests these Homo sapiens genes: CTSL, NLN, MSX2, PLAC8

Caption: Biosynthetic pathway of terpenoid glycosides. MEP: 2-C-methylerythritol 4-phosphate pathway; MVA: mevalonate pathway; IPP: isopentenyl pyrophosphate; DMAPP: dimethylallyl pyrophosphate; GPP: geranyl pyrophosphate; FPP: farnesyl pyrophosphate; GGPP: geranylgeranyl pyrophosphate; TPS: terpene synthase; GT: glycosyltransferase
